Reaction: C141 Medium chain length Polyhydroxyalkanoate + CoA = Pre existent Polyhydroxyalkanoate granule + (R)-3-hydroxy-cis-myristol-7-eoyl-CoA
Not balanced or not checked.

The same reaction in each source database:
- BiGG: Coenzyme A + C141 Medium chain length Polyhydroxyalkanoate = (R)-3-hydroxy-cis-myristol-7-eoyl-CoA + Pre existent Polyhydroxyalkanoate granule

Names: Poly 3 hydroxyalkanoate polymerase

Source identifiers: BiGG PHAP2C141
MetaNetX MNXR160612
